Myo-inositol degradation into acetyl-CoA in Bacillus cereus (strain B4264)

Class: Polyol metabolism

Sub-pathway: acetyl-CoA from myo-inositol
Step 7 of 7: Malonate-semialdehyde dehydrogenase, gene iolA (BCB4264_A2320), UniProt B7H597, EC 1.2.1.27
  3-oxopropanoate + NAD(+) + CoA + H2O => hydrogencarbonate + acetyl-CoA + NADH + H(+) [RHEA:76615]
  2-methyl-3-oxopropanoate + NAD(+) + CoA + H2O => propanoyl-CoA + hydrogencarbonate + NADH + H(+) [RHEA:20804]
  Evidence for the pathway: by sequence model
